cis-39-C58oyl-AMP (cpd16968) in ModelSEED biochemistry

formula C68H125N5O9P, charge -1, mass 1186.0

Formed in:
- AMP + 2 H+ + cis-39-C58oyl-ACP <=> ACP + cis-39-C58oyl-AMP (rxn13463)
Consumed in:
- H2O + carboxy hexacosanoyl-CoA + cis-39-C58oyl-AMP <=> CoA + CO2 + AMP + methoxy-meroacid-3-mycolate (rxn13513)